# C1b-C2b:*-*:C1b+C1c-C1b+C2b; C1c-C2b:O1a-*:C1b+C2b-C2b+C2b
KEGG reaction class RC01615 (atom-type changes at the reaction centre, the different atoms and the matched atoms)

Substrate-product pairs:
2-Hydroxyhepta-2,4-dienedioate / 2,4-Dihydroxyhept-2-enedioate

Reactions:
2-Hydroxyhepta-2,4-dienedioate + H2O <=> 2,4-Dihydroxyhept-2-enedioate (R06897)

Pathways:
Tyrosine metabolism (rn00350)
Metabolic pathways (rn01100)

Orthologs:
2-oxo-hept-3-ene-1,7-dioate hydratase [EC:4.2.1.-] (K02509)
